Text mining of the figure suggests these Homo sapiens genes: HOXA11, RPS15, ACSL6, EPHB6, PTEN, MIR718, GAS5, MIR520E, TNF, VEGFA, VASH1, HEIH, MIR140
Text mining of the figure suggests these Mus musculus genes: Hoxa11, Rps15, Acsl6, Ephb6, Pten, Gas5, Tnf, Vegfa, Vash1, Mir105, Mir140

Caption: Top network identified by Ingenuity Pathway Analysis (IPA) for chronic mild traumatic brain injury (mTBI) versus control: Connective Tissue Disorders, Inflammatory Disease, and Organismal Injury and Abnormalities. Green indicates genes that are downregulated, and red indicates genes that are upregulated, where increased color saturation represents more extreme down- or upregulated in the dataset. Solid lines represent direct interactions, nontargeting interactions, or correlations between chemicals, proteins, or RNA. Dotted lines represented indirect interaction. Arrowed lines represent activation, causation, expression, localization, membership, modification, molecular cleavage, phosphorylation, protein–DNA interactions, protein–TNA interaction, binding regulation, and transcription. Shapes represent molecule type (double circle = complex/group; square = cytokine; diamond = enzyme; inverted triangle = kinase; triangle = phosphatase; oval = transcription regulator; trapezoid = transporter; circle = other). Reprinted from Ingenuity Pathway Analysis under a CC BY 4.0 license, with permission from QIAGEN Silicon Valley, original copyright 2000–2021.
Paper: Exosomal microRNA Differential Expression in Plasma of Young Adults with Chronic Mild Traumatic Brain Injury and Healthy Control. Rany Vorn, et al. Biomedicines. 2022 Jan;10(1):36. PMC8773035, F1
Pathway figure: Exosomal microRNA Differential Expression in Plasma of Young Adults with Chronic Mild Traumatic Brain Injury and Healthy Control
